Docosahexaenoic Acids
organism not stated, Comparative Toxicogenomics Database, MeSH D004281

Docosahexaenoic Acids binds to protein:
- FABP7 (PMID 22322885)

Docosahexaenoic Acids results in decreased activity of protein:
- HR96 (PMID 28542405)

Interactions in context:
- Docosahexaenoic Acids inhibits the reaction [Oxygen deficiency results in increased expression of CASR mRNA] (PMID 32659049)
- Docosahexaenoic Acids inhibits the reaction [Oxygen deficiency results in increased expression of CASR protein] (PMID 32659049)

Effects on cell and tissue processes:
- Docosahexaenoic Acids inhibits the reaction [Oxygen deficiency results in increased cell migration], in Pulmonary Artery, Myocytes, Smooth Muscle (PMID 32659049)
- Docosahexaenoic Acids inhibits the reaction [Oxygen deficiency results in increased cell population proliferation], in Pulmonary Artery, Myocytes, Smooth Muscle (PMID 32659049)
- Docosahexaenoic Acids inhibits the reaction [Oxygen deficiency affects cellular calcium ion homeostasis], in Pulmonary Artery, Myocytes, Smooth Muscle (PMID 32659049)
- Docosahexaenoic Acids inhibits the reaction [Oxygen deficiency results in increased cellular metabolic process], in Pulmonary Artery, Myocytes, Smooth Muscle (PMID 32659049)
- [Oxidants results in increased fatty acid oxidation] which results in increased oxidation of Docosahexaenoic Acids (PMID 27806561)
- [[Oxidants results in increased fatty acid oxidation] which results in increased oxidation of Docosahexaenoic Acids] which results in increased chemical synthesis of 4-hydroxy-7-oxo-5-heptenoic acid lactone (PMID 27806561)
